Ankrd7 (MGI:MGI:1922446)
GO-CAM causal activity model. Organism: Mus musculus.

Annotated activities:
- Ankrd7 has no recorded molecular function [no data found: GO_REF:0000015]
- Ankrd7 acts causally upstream of or within blastocyst hatching [mutant phenotype: PMID 27869233]
Other statements:
- Ankrd7 (located in nucleus (part of testis; part of Sertoli cell)) [direct assay: PMID 19277502]